SynGO synapse annotation of TENM2
Organism: Homo sapiens
Type: Gene Ontology causal activity model
Rationale: Fig.6 shows that the stimulation of hippocampal neurons with the soluble ectodomain of the postsynaptically anchored protein Lasso results in an increase in presynaptic Ca2+ concentration. 1/11/2017 Pim - Although suggested by the authors the presynaptic effect of lasso exposure is not shown to be mediated by LPH1. I have refrained from suggesting the reciprocal annotation to this protein to the expert.. Experimental description: Fig.6 used human Lasso: "Full-length Lasso cDNA (GenBank accession no. JF784339) was reconstructed"

Annotated activities:
1. activity of TENM2 [cell-based assay, confocal microscopy, genetically encoded fluorescent electrophysiology assay, pharmacological assay: PMID 21724987]
   part of: retrograde trans-synaptic signaling by trans-synaptic protein complex (occurs in hippocampal formation) [PMID 21724987]

Gene products: TENM2